Drug resistance in bladder urothelial carcinoma by tumor aerobic glycolysis
Regulation of drug resistance in bladder urothelial carcinoma by tumor aerobic glycolysis. Can Weng, et al. J Transl Med. 2026;24(NA). PMC12817764, F5

Mechanisms of tumor aerobic glycolysis regulating EMT and autophagy in bladder urothelial carcinoma (a) glycolytic enzymes can promote epithelial-mesenchymal transition (EMT) through redistribution to the nucleus, and can also enhance autophagy via multiple signaling pathways. Furthermore, glycolysis generates large amounts of lactate, which facilitates autophagy by promoting histone lactylation and lactylation of core autophagy proteins. Additionally, lactate contributes to EMT by activating the TGF-β pathway and mediating lactylation-related crosstalk with stromal and endothelial cells. (b) hypoxia, ROS, and low glucose promote glycolysis to induce autophagy through various mechanisms, whereas high glucose, through the YAP1/TAZ pathway, triggers glycolysis that ultimately inhibits autophagy. Generated using adobe Illustrator (version 26.3)

Possible Homo sapiens genes, matched automatically to the figure's text: GAPDH, PIK3C3, UVRAG, ULK1, SIRT1, YAP1
